ATF1: pathway-derived functional interactions
Reactome functional interaction network. Organism: Homo sapiens.

- ATF1 acts on [expression control, same reaction] EGR1.
- ATF1 acts on [expression control] ACHE, ADRB3, APEX1, AQP3, ARNT2, ATM, AVP, BCL2, BRCA1, CALCA, CCL5, CCNA1, CD8A, CDK1, CFTR, CGA, CHGA, CIITA, COPA, CYP11B1, CYP11B2, DPAGT1, ERBB2, FLT1, FOS, GH2, GOLPH3, HLA-G, ID2, IFNAR1, IL1B, IL6, INHBA, JUN, LDHA, MUC1, MYH10, NT5E, NTS, OXT, PCSK1, PGK1, POLB, POLG2, PTPA, RB1, SLC19A1, SLC20A1, SPRR3, STAT3, TFRC, TG, TGFB2, TH, TNF, TOP2A, UBE2I, UCP1, UGT8, VIP, VIPR1.
- ATF1 acts on and is inhibited (-) by [activation, inhibition] REST.
- ATF1 is acted on by [activation, catalysis] RPS6KA5.
- ATF1 is acted on by [activation] RPS6KA4.
- ATF1 is acted on by [expression control] MYC, USF1.
- ATF1 is functionally linked, without direction, to [same complex, shared input] ASCL1, CREB1, EP300, TCF12.
- ATF1 is functionally linked, without direction, to [same reaction] MAPK3, MAPK8, MAPK9.